STAT3: pathway-derived functional interactions
Reactome functional interaction network. Organism: Homo sapiens.

- STAT3 acts on [activation, catalysis, expression control, inhibition, same complex, shared input] IL6, IL6ST.
- STAT3 acts on [activation, catalysis, inhibition, same complex, shared input] HCK, IL6R, JAK1, JAK2, LYN, TYK2.
- STAT3 acts on [activation, expression control, inhibition, same complex, shared input] LEPR.
- STAT3 acts on [activation] MECP2.
- STAT3 acts on [catalysis, expression control, inhibition, same complex, shared input] CSF3.
- STAT3 acts on [catalysis, inhibition, same complex, shared input] CSF3R, SYK.
- STAT3 acts on [expression control, same complex, shared input] IL10, IL20, IL21R, IL24, IL4R, PLCG2, SHC1.
- STAT3 acts on [expression control, same reaction] CENPX, FOS, HSPA1B, JUN.
- STAT3 acts on [expression control] A2M, ABL2, ABLIM1, ADTRP, AGR2, AGTPBP1, AIM2, ALPK1, APBB1IP, APP, ARGLU1, ARHGAP32, ASCL1, ASPH, ATP2B4, AURKB, B3GAT3, BCL2L1, BCL3, BCL6, BHLHE40, BIRC3, BIRC5, BMAL2, BRD8, BTG1, C1QTNF1, CALML5, CASP14, CASP4, CCL2, CCL22, CCND1, CCND3, CCR7, CD274, CD46, CDC7, CDH3, CDKN1A, CEACAM6, CHEK2, CHI3L1, CILK1, CORO1A, CSRP1, CTSH, CXCL2, CYP19A1, CYP1B1, DEAF1, DICER1, DMRT2, DTL, DTX3L, DUSP1, DUSP22, EFNA1, EHHADH, EPAS1, ERCC1, ETS2, ETV6, F2R, FADS3, FAM83A, FAM83B, FANK1, FAP, FAS, FCER2, FCGR1A, FCGR2A, FERMT1, FHL2, FLOT2, FNBP1, FTH1, FUT3, GATA3, GNA15, GPR132, GPR55, GRHL3, GSC, GSDMD, GUCY2C, H2AC4, H3C1, HCAR2, HDAC7, HLA-DRB1, HNRNPU, HRH1, HRH2, HSD17B7, HSH2D, HSP90AB1, HSPD1, ID1, IFI16, IFNGR1, IFT20, IGF1, IKZF3, IL13RA2, IL4I1, IQGAP1, IRF1, IRF2, IRF2BP2, IRF6, IRF9, ITGAL, ITGAX, ITPR1, JUNB, KLC3, KLF6, KLF9, KRBA2, KRT6A, KRTDAP, KSR1, LAMC2, LAT, LBP, LCN2, LDLR, LMNA, LRG1, LTB4R2, LY86, MBNL1, MCL1, MED16, MIA2, MUC1, MVP, MYC, MYO16, NAMPT, NDRG1, NFIL3, NFKBIZ, NIBAN2, NNMT, NOL3, NOS2, NPC1.
- STAT3 acts on [expression control] NUP107, ODC1, OLR1, OSM, OSMR, P2RY10, P2RY11, P2RY2, PANX1, PARP9, PDE6A, PIM1, PLSCR1, PMF1, PRF1, PRMT1, PRNP, PSMB9, PTHLH, RCAN1, RECQL5, REG1A, RGS2, RRAGD, RUNX1, RUNX3, S100A10, S100A8, S100A9, SAA1, SAA2, SBNO2, SCYL3, SDR16C5, SEMA4B, SERPINA1, SERPINB3, SFR1, SLC19A1, SLC35F6, SOD2, SP140, SPATA46, SPI1, SPIB, SPIDR, SRCAP, STAT2, STING1, SUB1, TBPL2, TGFB3, TIMP1, TIMP3, TLR7, TNF, TNFRSF17, TNFRSF1A, TNIP1, TNIP3, TRAF3IP2, TRH, TRIB1, TRIM25, ULBP2, USP20, VEGFA, VIP, VRK3, YBX3, ZC4H2, ZKSCAN2, ZNF395, ZNF460, ZNF473, ZNF595, ZNF718, ZNF823.
- STAT3 acts on and is acted on by [activation, expression control, same complex, shared input] EBI3, IL12RB1, IL23R.
- STAT3 acts on and is acted on by [activation, expression control] CXCR4, IL2RA.
- STAT3 acts on and is acted on by [expression control] POU2F2.
- STAT3 acts on and is inhibited (-) by [activation, inhibition, same complex, shared input] GAB2, GRB2, PTPN11.
- STAT3 acts on and is inhibited (-) by [activation, inhibition] CEBPA, GAB1, SALL4, SOS1.
- STAT3 acts on and is inhibited (-) by [expression control, inhibition] HMOX1, SOCS3.
- STAT3 inhibits (-) and is acted on by [activation, inhibition] ILF3, PRKRA.
- STAT3 is acted on by [activation, catalysis, expression control] EP300.
- STAT3 is acted on by [activation, catalysis, same complex, shared input] JAK3.
- STAT3 is acted on by [activation, catalysis, same reaction] MAPK3.
- STAT3 is acted on by [activation, same complex, shared input] EIF2AK2, FYN, IL10RA, IL12A, IL12B, IL12RB2, IL22, IL23A, IL27, IL27RA, IL2RB, IL2RG, KIT, KITLG, LCK, LEP, PDGFB, PDGFRA, PDGFRB, PIK3CA, PIK3R1, SRC, YES1.
- STAT3 is acted on by [activation, same reaction] MAPK1.
- STAT3 is acted on by [activation] BLK, CREBBP, CSF2, CSF2RA, CSF2RB, CXCL12, EGF, EGFR, FGR, HES1, IL18R1, IL2, IL37, LRPPRC, MAP2K1, MAP2K2, MAPK14, MPL, MTOR, PRKCD, PTPN2, RAC1, RACGAP1, SIGIRR, THPO.
- STAT3 is acted on by [catalysis, same complex, shared input] HDAC1, HDAC3.
- STAT3 is acted on by [catalysis] CEP43, HDAC2, MAPK10, MAPK15, MAPK6, MAPK7, MAPK8, MAPK9, NGF, NTRK1.
- STAT3 is acted on by [expression control, same complex, shared input] STAT1.
- STAT3 is acted on by [expression control, same reaction] CREB1.
- STAT3 is acted on by [expression control] ATF1, BRCA1, CTCF, JUND, RAD21, RARA, TP53.
- STAT3 is functionally linked, without direction, to [activation, inhibition] LMO4.
- STAT3 is functionally linked, without direction, to [same complex, same reaction, shared input] CEBPB, DNMT1, NPM1, SIN3A, STAT4.
- STAT3 is functionally linked, without direction, to [same complex, shared input] ALK, CBL, CCT2, CCT3, CCT4, CCT5, CCT6A, CCT7, CCT8, CLTC, CRLF2, CSF1, CSF1R, EML4, FN1, FOXO1, GAB3, GH1, GH2, GHR, GRAP2, HGF, IFNL1, IFNLR1, IL10RB, IL13, IL13RA1, IL15, IL15RA, IL19, IL20RA, IL20RB, IL21, IL22RA1, IL26, IL34, IL4, IL7R, IL9, IL9R, INPP5D, INPPL1, KIF5B, MET, PDGFA, PIAS3, PIK3CB, PIK3CD, POU5F1, PTK6, STAP2, TCP1, THOC5, TSLP.
- STAT3 is functionally linked, without direction, to [same complex] STAT5A, STAT5B.
- STAT3 is functionally linked, without direction, to [same reaction] ADAR, CENPS, DNAJC3, DUS2, FAAP100, FAAP20, FAAP24, FANCA, FANCB, FANCC, FANCE, FANCF, FANCG, FANCL, FANCM, HSPA8, NCK1, NFKB1, NFKBIA, RELA, SPHK1, TARBP2, TBX21.
- STAT3 is functionally linked, without direction, to [shared input] ALKAL2, MITF.
- STAT3 is inhibited by (-) [inhibition] E2F1, SOCS1.